MNXR143061: Exchange reaction for psyllium-taurodeoxycholic acid complex

Reaction: Psyllium-taurodeoxycholic acid complex (MNXM165093) [side 1] = Psyllium-taurodeoxycholic acid complex (MNXM165093) [side 2]
Mass and charge balanced. Transport between compartments.
Compounds:
- Psyllium-taurodeoxycholic acid complex (MNXM165093; biggM:psyltdechol)

The same reaction in each source database:
- BiGG EX_psyltdechol_e (Exchange reaction for psyllium-taurodeoxycholic acid complex): Psyllium-taurodeoxycholic acid complex [model boundary] = Psyllium-taurodeoxycholic acid complex [extracellular]
